Pathway figure: Modeling, Signaling and Integrated Modeling-experimental Frameworks in Cell Migration
Paper: Modeling, Signaling and Integrated Modeling-experimental Frameworks in Cell Migration. Meng Sun, et al. Wiley Interdiscip Rev Syst Biol Med. ;9(1):10.1002/wsbm.1365. PMC5338640, F3
Candidate Homo sapiens genes, from OCR of the figure and alias matching: SRC, RHOA, CDC42

Caption: Here is a signaling pathway map that represents how external cues regulate cytoskeleton dynamics, and further induce directional cell migration via these downstream signaling molecules. Several modeling work of these signaling pathways have been built upon these interactions and crosstalks, and they further predict or explain the integrated effects of signaling molecules in affecting cell migration.
